2-Propen-1-ol (cpd01369) in ModelSEED biochemistry

formula C3H6O, charge 0, mass 58.0; SMILES C=CCO; InChIKey XXROGKLTLUQVRX-UHFFFAOYSA-N

Synonyms: 1-hydroxy-2-propene; 1-propen-3-ol; 2-Propenol; 2-Propenyl alcohol; 2-propenol; 2-propenyl alcohol; 3-Hydroxypropene; 3-hydroxy-1-propene

KEGG C02001; MetaCyc ALLYL-ALCOHOL; ChEBI 16605

Formed in:
- H2O + Vinyl acetate <=> Formate + H+ + 2-Propen-1-ol (rxn22381, EC 3.1.1.-)
Consumed in:
- NADP + 2-Propen-1-ol <=> NADPH + H+ + Propenal (rxn02549, EC 1.1.1.54)